Pathway: L-histidine biosynthesis
Organism: Bifidobacterium longum (strain NCC 2705)

Class: Amino-acid biosynthesis

Sub-pathway: L-histidine from 5-phospho-alpha-D-ribose 1-diphosphate
Step 1 of 9: ATP phosphoribosyltransferase, gene hisG (BL0751), UniProt Q8G695, EC 2.4.2.17
  1-(5-phospho-beta-D-ribosyl)-ATP + diphosphate = 5-phospho-alpha-D-ribose 1-diphosphate + ATP [RHEA:18473]
  Cofactors: Mg(2+)
  Regulation: Feedback inhibited by histidine.
  Location: Cytoplasm
  Evidence for the pathway: by sequence model
Step 2 of 9: Phosphoribosyl-ATP pyrophosphatase, gene hisE (BL0752), UniProt Q8G694, EC 3.6.1.31
  1-(5-phospho-beta-D-ribosyl)-ATP + H2O = 1-(5-phospho-beta-D-ribosyl)-5'-AMP + diphosphate + H(+) [RHEA:22828]
  Location: Cytoplasm
  Evidence for the pathway: by sequence model
Step 3 of 9: Phosphoribosyl-AMP cyclohydrolase, gene hisI (BL0686), UniProt Q8G6F6, EC 3.5.4.19
  1-(5-phospho-beta-D-ribosyl)-5'-AMP + H2O = 1-(5-phospho-beta-D-ribosyl)-5-[(5-phospho-beta-D-ribosylamino)methylideneamino]imidazole-4-carboxamide [RHEA:20049]
  Cofactors: Mg(2+), Zn(2+)
  Location: Cytoplasm
  Evidence for the pathway: by sequence model
Step 4 of 9: 1-(5-phosphoribosyl)-5-[(5-phosphoribosylamino)methylideneamino] imidazole-4-carboxamide isomerase, gene hisA (BL1300), UniProt Q8G4S5, EC 5.3.1.16
  1-(5-phospho-beta-D-ribosyl)-5-[(5-phospho-beta-D-ribosylamino)methylideneamino]imidazole-4-carboxamide = 5-[(5-phospho-1-deoxy-D-ribulos-1-ylimino)methylamino]-1-(5-phospho-beta-D-ribosyl)imidazole-4-carboxamide [RHEA:15469]
  Location: Cytoplasm
  Evidence for the pathway: by sequence model
Step 5 of 9: Imidazole glycerol phosphate synthase subunit HisF, gene hisF (BL0685), UniProt Q8G6F7, EC 4.3.2.10
  5-[(5-phospho-1-deoxy-D-ribulos-1-ylimino)methylamino]-1-(5-phospho-beta-D-ribosyl)imidazole-4-carboxamide + L-glutamine = D-erythro-1-(imidazol-4-yl)glycerol 3-phosphate + 5-amino-1-(5-phospho-beta-D-ribosyl)imidazole-4-carboxamide + L-glutamate + H(+) [RHEA:24793]
  Location: Cytoplasm
  Function: IGPS catalyzes the conversion of PRFAR and glutamine to IGP, AICAR and glutamate. The HisF subunit catalyzes the cyclization activity that produces IGP and AICAR from PRFAR using the ammonia provided by the HisH subunit.
  Evidence for the pathway: by sequence model
Step 5 of 9: Imidazole glycerol phosphate synthase subunit HisH, gene hisH (BL1299), UniProt Q8G4S6, EC 4.3.2.10, 3.5.1.2
  5-[(5-phospho-1-deoxy-D-ribulos-1-ylimino)methylamino]-1-(5-phospho-beta-D-ribosyl)imidazole-4-carboxamide + L-glutamine = D-erythro-1-(imidazol-4-yl)glycerol 3-phosphate + 5-amino-1-(5-phospho-beta-D-ribosyl)imidazole-4-carboxamide + L-glutamate + H(+) [RHEA:24793]
  L-glutamine + H2O = L-glutamate + NH4(+) [RHEA:15889]
  Location: Cytoplasm
  Evidence for the pathway: by sequence model
Step 6 of 9: Imidazoleglycerol-phosphate dehydratase, gene hisB (BL1297), UniProt Q8G4S7, EC 4.2.1.19
  D-erythro-1-(imidazol-4-yl)glycerol 3-phosphate = 3-(imidazol-4-yl)-2-oxopropyl phosphate + H2O [RHEA:11040]
  Location: Cytoplasm
  Evidence for the pathway: by sequence model
Step 7 of 9: Histidinol-phosphate aminotransferase, gene hisC (BL1296), UniProt Q8G4S8, EC 2.6.1.9
  L-histidinol phosphate + 2-oxoglutarate = 3-(imidazol-4-yl)-2-oxopropyl phosphate + L-glutamate [RHEA:23744]
  Cofactors: pyridoxal 5'-phosphate
  Evidence for the pathway: by sequence model
Step 9 of 9: Histidinol dehydrogenase, gene hisD (BL1295), UniProt Q8G4S9, EC 1.1.1.23
  L-histidinol + 2 NAD(+) + H2O = L-histidine + 2 NADH + 3 H(+) [RHEA:20641]
  Cofactors: Zn(2+)
  Function: Catalyzes the sequential NAD-dependent oxidations of L-histidinol to L-histidinaldehyde and then to L-histidine.
  Evidence for the pathway: by sequence model
